FLT4
Type: protein
Organism: Homo sapiens
Identifier: P35916
Protein name: Vascular endothelial growth factor receptor 3

Curated causal relations that act on it:
VEGFC (Vascular endothelial growth factor C) up-regulates FLT4 by binding.
  Evidence (PMID 9435229; Homo sapiens, muscle, skeletal muscle, lung): Vegf-c, was isolated as a ligand for the tyrosine kinase vegfr-3 (flt4)

VEGFD (Vascular endothelial growth factor D) up-regulates FLT4 by binding.
  Evidence (PMID 9435229; Homo sapiens): Vegf-d is a ligand for both vegf receptors (vegfrs) vegfr-2 (flk1) and vegfr-3 (flt4) and can activate these receptors.

FLT4 (Vascular endothelial growth factor receptor 3) up-regulates the activity of FLT4 by phosphorylation at Tyr1333 (ARGGQVFyNSEYGEL), Tyr1231 (HSLAARYyNWVSFPG), Tyr1337 (QVFYNSEyGELSEPS), Tyr1230 (RHSLAARyYNWVSFP), Tyr1363 (TFFTDNSy), Tyr1265 (FPMTPTTyKGSVDNQ).
  Evidence (PMID 12881528; Homo sapiens, aorta endothelium): Trans-phosphorylation of activated, dimerized receptor tyrosine kinases is known to be critical for the regulation of kinase activity and for receptor interaction with signal transduction molecules. In this study, we have identified five tyrosyl phosphorylation sites in the vegfr-3 carboxyl-terminal tail.

SRC (Proto-oncogene tyrosine-protein kinase Src) up-regulates FLT4 by phosphorylation at Tyr830 (PLEEQCEyLSYDASQ), Tyr1063 (FGLARDIyKDPDYVR), Tyr1333 (ARGGQVFyNSEYGEL), Tyr1337 (QVFYNSEyGELSEPS), Tyr853 (HLGRVLGyGAFGKVV), Tyr833 (EQCEYLSyDASQWEF).
  Evidence (PMID 20431062; Homo sapiens): Vegfr-3 is a direct c-src target and mass spectrometry analysis identified the sites phosphorylated by c-src as tyrosine 830, 833, 853, 1063, 1333, and 1337 vegfr-3 phosphorylation activates the recruitment to the receptor of the adaptor proteins crki/ii and shc inducing activation of jnk.
  Evidence (PMID 20431062; Homo sapiens): Vegfr-3 is a direct c-src target and mass spectrometry analysis identified the sites phosphorylated by c-src as tyrosine 830, 833, 853, 1063, 1333, and 1337, demonstrating that integrin-mediated receptor phosphorylation induces a phosphorylation pattern that is distinct from that induced by growth factors. Furthermore, pull-down assays show that integrin-mediated vegfr-3 phosphorylation activates the recruitment to the receptor of the adaptor proteins crki/ii and shc inducing activation of jnk.

TBX1 (T-box transcription factor TBX1) increases the expression of FLT4 by transcriptional regulation (indirect).
  Evidence (PMID 20439995; Homo sapiens, endothelial cell; Regulation of expression): Tbx1 plays a critical role in lymphatic vessel development and regulates the expression of Vegfr3, a gene that is essential for lymphangiogenesis. Tbx1 activates Vegfr3 transcription in endothelial cells (ECs) by binding to an enhancer element in the Vegfr3 gene.

1-[2-chloro-4-[(6,7-dimethoxy-4-quinolinyl)oxy]phenyl]-3-(5-methyl-3-isoxazolyl)urea (chemical) down-regulates FLT4 by chemical inhibition.
  Evidence (Other; Homo sapiens; Selleck)

Brivanib alaninate (chemical) down-regulates FLT4 by chemical inhibition.
  Evidence (Other; Homo sapiens; Selleck)

KRN-633 (chemical) down-regulates FLT4 by chemical inhibition.
  Evidence (Other; Homo sapiens; Selleck)

N-[[3-fluoro-4-[[2-(1-methyl-4-imidazolyl)-7-thieno[3,2-b]pyridinyl]oxy]anilino]-sulfanylidenemethyl]-2-phenylacetamide (chemical) down-regulates FLT4 by chemical inhibition.
  Evidence (Other; Homo sapiens; Selleck)

Telatinib (chemical) down-regulates FLT4 by chemical inhibition.
  Evidence (Other; Homo sapiens; Selleck)

axitinib (chemical) down-regulates FLT4 by chemical inhibition.
  Evidence (PMID 21297102; Homo sapiens, breast cancer cell): Axitinib , a highly selective inhibitor of vascular endothelial growth factor receptors taken orally, is approved for second-line treatment of advanced renal cell carcinoma (rcc) after failure of prior treatment with sunitinib or a cytokine.

lenvatinib (chemical) down-regulates FLT4 by chemical inhibition.
  Evidence (Other; Homo sapiens; Selleck)

linifanib (chemical) down-regulates the activity of FLT4 by chemical inhibition.
  Evidence (PMID 16648571; in vitro): ABT-869 is a structurally novel, receptor tyrosine kinase (RTK) inhibitor that is a potent inhibitor of members of the vascular endothelial growth factor (VEGF) and platelet-derived growth factor (PDGF) receptor families

motesanib (chemical) down-regulates FLT4 by chemical inhibition.
  Evidence (Other; Homo sapiens; Selleck)

motesanib (chemical) down-regulates the activity of FLT4 by chemical inhibition.
  Evidence (PMID 22037378; in vitro): Our data set represents the most detailed comprehensive assessment of the reactivity of known and clinical kinase inhibitors across the kinome published to date.   The data also show that for at least 15 of the 27 kinases that are the primary, intended targets for the compounds tested and that are represented in the assay panel, selective inhibitors, as assessed by both absolute selectivity across the kinome and selectivity relative to the primary target, are among the 72 tested here.

nintedanib (chemical) down-regulates FLT4 by chemical inhibition.
  Evidence (Other; Homo sapiens; Selleck)

nintedanib (chemical) down-regulates the activity of FLT4 by chemical inhibition.
  Evidence (PMID 18559524; in vitro): In this report, we describe the preclinical profile of BIBF 1120, a combined VEGFR, FGFR, and PDGFR inhibitor currently entering phase III clinical studies in non–small cell lung carcinoma and other cancers.

pazopanib (chemical) down-regulates the activity of FLT4 by chemical inhibition.
  Evidence (PMID 18620382; Homo sapiens, HUVEC cell): Pyrimidine 13 showed good potency against all the human VEGFR receptors with an IC50 of 10, 30, and 47 nM for VEGFR-1, -2, and -3, respectively. Significant activity was also seen against the closely related tyrosine receptor kinases PDGFRβ, c-Kit, FGF-R1, and c-fms with IC50's of 84, 74, 140, and 146 nM, respectively.
  Evidence (PMID 22037378; in vitro): Our data set represents the most detailed comprehensive assessment of the reactivity of known and clinical kinase inhibitors across the kinome published to date.   The data also show that for at least 15 of the 27 kinases that are the primary, intended targets for the compounds tested and that are represented in the assay panel, selective inhibitors, as assessed by both absolute selectivity across the kinome and selectivity relative to the primary target, are among the 72 tested here.

pazopanib hydrochloride (chemical) down-regulates FLT4 by chemical inhibition.
  Evidence (Other; Homo sapiens; Selleck)

regorafenib (chemical) down-regulates the activity of FLT4 by chemical inhibition.
  Evidence (PMID 24756792; Homo sapiens): In biochemical in vitro or cell-based assays, Regorafenib or its major human active metabolites M-2 and M-5 inhibited the activity of RET,VEGFR 1-3, KIT, PDGFR-alpha, PDGFR-beta, FGFR1, FGFR2, TIE2, DDR2, TrkA, Eph2A, RAF-1, BRAF, BRAFV600E, SAPK2, PTK5, and Abl at concentrations that can be achieved clinically.

sorafenib tosylate (chemical) down-regulates the activity of FLT4 by chemical inhibition.
  Evidence (PMID 16757355; in vitro): Further characterization of sorafenib revealed that this molecule was a multikinase inhibitor that targeted the vascular endothelial growth factor receptor family (VEGFR-2 and VEGFR-3) and platelet-derived growth factor receptor family (PDGFR-beta and Kit), which play key roles in tumor progression and angiogenesis. The in vitro and cellular profile of sorafenib is summarized in Table I.

sunitinib (chemical) down-regulates the activity of FLT4 by chemical inhibition.
  Evidence (PMID 20570526; Homo sapiens, MV4-11 cell): Sunitinib [inhibits KDR, PDGFR2, PDGFRβ, c-KIT and FLT3; approved for the treatment of renal cell carcinoma and imatinib-resistant gastrointestinal stromal tumors],

sunitinib (chemical) down-regulates FLT4 by chemical inhibition.
  Evidence (PMID 21993628; Homo sapiens): The vegfr/pdgfr inhibitor sunitinib (selleck) was used at 35 mg/kg in citrate-buffered water and administered daily by oral gavage for 7 days.
  Evidence (PMID 20185585; Homo sapiens, B-lymphocyte): The vegfr/pdgfr inhibitor sunitinib (selleck) was used at 35 mg/kg in citrate-buffered water and administered daily by oral gavage for 7 days.